# Non-canonical polycomb repressive complex 1.3, RING2-RYBP-CKIIA1 variant
Organism: Homo sapiens
Complex Portal accession: CPX-2295
Also called: ncPRC1.4 complex; Non-canonical PRC1 complex

Acts as a transcriptional activator. Lacks ubiquitin ligase activity due to the inhibitory phosphorylation of RNF2 at serine 168 by casein kinase 2. The neuronal transcription factor AUTS2, recruits the EP300 transcriptional co-activator to promote gene activation.

Properties: The RNF2 and PCGF component associate through extensive contacts between partially hydrophilic surfaces of their RING fingers, forming a heterodimeric RING ubiquitin ligase.

Gene Ontology: chromatin (GO:0000785); heterochromatin formation (GO:0031507); PRC1 complex (GO:0035102); positive regulation of DNA-templated transcription (GO:0045893)

Components:
- the complex Casein kinase II complex, CSNK2A1 variant (CPX-914)
- PCGF3 (Polycomb group RING finger protein 3, UniProt Q3KNV8)
- RYBP (RING1 and YY1-binding protein, UniProt Q8N488)
- AUTS2 (Autism susceptibility gene 2 protein, UniProt Q8WXX7)
- RNF2 (E3 ubiquitin-protein ligase RING2, UniProt Q99496)

All protein subunits: AUTS2, CSNK2A1, CSNK2B, PCGF3, RNF2, RYBP
EC: 2.7.11.1
Rhea reactions: RHEA:17989, RHEA:46608
Evidence: biological system reconstruction evidence based on inference from background scientific knowledge used in manual assertion (ECO:0005547)
References: PMID 22325352, PMID 25519132, PMID 33202645, PMID 35431798